N-(2-(3H-indol-3-yl)ethyl)-9-isopropyl-2-(5-methyl-3-pyridyl)purin-6-amine
Homo sapiens, Comparative Toxicogenomics Database, MeSH C560625

Interactions in context:
- N-(2-(3H-indol-3-yl)ethyl)-9-isopropyl-2-(5-methyl-3-pyridyl)purin-6-amine inhibits the reaction [Benzo(a)pyrene results in increased expression of ABCG2 protein] (PMID 22912337)
- N-(2-(3H-indol-3-yl)ethyl)-9-isopropyl-2-(5-methyl-3-pyridyl)purin-6-amine binds to and results in decreased activity of AHR protein (PMID 21493753, 25329374)
- N-(2-(3H-indol-3-yl)ethyl)-9-isopropyl-2-(5-methyl-3-pyridyl)purin-6-amine inhibits the reaction [AHR protein binds to IL1B promoter] (PMID 23349129)
- N-(2-(3H-indol-3-yl)ethyl)-9-isopropyl-2-(5-methyl-3-pyridyl)purin-6-amine inhibits the reaction [AHR protein binds to IL6 promoter] (PMID 23349129)
- N-(2-(3H-indol-3-yl)ethyl)-9-isopropyl-2-(5-methyl-3-pyridyl)purin-6-amine inhibits the reaction [Indican results in increased expression of AHR mRNA] (PMID 21493753)
- N-(2-(3H-indol-3-yl)ethyl)-9-isopropyl-2-(5-methyl-3-pyridyl)purin-6-amine inhibits the reaction [Tetrachlorodibenzodioxin results in increased expression of AHR mRNA] (PMID 21493753)
- N-(2-(3H-indol-3-yl)ethyl)-9-isopropyl-2-(5-methyl-3-pyridyl)purin-6-amine inhibits the reaction [Tetrachlorodibenzodioxin results in increased expression of AHRR mRNA] (PMID 21493753)
- N-(2-(3H-indol-3-yl)ethyl)-9-isopropyl-2-(5-methyl-3-pyridyl)purin-6-amine inhibits the reaction [Particulate Matter results in increased expression of ARTN] (PMID 27869817)
- N-(2-(3H-indol-3-yl)ethyl)-9-isopropyl-2-(5-methyl-3-pyridyl)purin-6-amine inhibits the reaction [Vehicle Emissions results in increased expression of ARTN] (PMID 27869817)
- N-(2-(3H-indol-3-yl)ethyl)-9-isopropyl-2-(5-methyl-3-pyridyl)purin-6-amine inhibits the reaction [1-(4-(6-bromobenzo(1,3)dioxol-5-yl)-3a,4,5,9b-tetrahydro-3H-cyclopenta(c)quinolin-8-yl)ethanone results in increased expression of CYP1A1 mRNA] (PMID 32670863)
- N-(2-(3H-indol-3-yl)ethyl)-9-isopropyl-2-(5-methyl-3-pyridyl)purin-6-amine inhibits the reaction [2-(1'H-indole-3'-carbonyl)thiazole-4-carboxylic acid methyl ester results in increased expression of CYP1A1 mRNA] (PMID 32670863)
- N-(2-(3H-indol-3-yl)ethyl)-9-isopropyl-2-(5-methyl-3-pyridyl)purin-6-amine inhibits the reaction [Dexlansoprazole results in increased expression of CYP1A1 mRNA] (PMID 39832710)
- N-(2-(3H-indol-3-yl)ethyl)-9-isopropyl-2-(5-methyl-3-pyridyl)purin-6-amine inhibits the reaction [Dexlansoprazole results in increased expression of CYP1A1 protein] (PMID 39832710)
- N-(2-(3H-indol-3-yl)ethyl)-9-isopropyl-2-(5-methyl-3-pyridyl)purin-6-amine inhibits the reaction [Particulate Matter results in increased expression of CYP1A1] (PMID 27869817)
- N-(2-(3H-indol-3-yl)ethyl)-9-isopropyl-2-(5-methyl-3-pyridyl)purin-6-amine inhibits the reaction [Tetrachlorodibenzodioxin results in increased expression of CYP1A1 mRNA] (PMID 21493753, 30203000)
- N-(2-(3H-indol-3-yl)ethyl)-9-isopropyl-2-(5-methyl-3-pyridyl)purin-6-amine inhibits the reaction [Vehicle Emissions results in increased expression of CYP1A1] (PMID 27869817)
- N-(2-(3H-indol-3-yl)ethyl)-9-isopropyl-2-(5-methyl-3-pyridyl)purin-6-amine inhibits the reaction [Tetrachlorodibenzodioxin results in increased expression of CYP1A2 mRNA] (PMID 21493753)
- N-(2-(3H-indol-3-yl)ethyl)-9-isopropyl-2-(5-methyl-3-pyridyl)purin-6-amine inhibits the reaction [Tetrachlorodibenzodioxin results in decreased expression of DLX5 mRNA] (PMID 30203000)
- N-(2-(3H-indol-3-yl)ethyl)-9-isopropyl-2-(5-methyl-3-pyridyl)purin-6-amine inhibits the reaction [Tetrachlorodibenzodioxin results in increased expression of FGF9 mRNA] (PMID 30203000)
- N-(2-(3H-indol-3-yl)ethyl)-9-isopropyl-2-(5-methyl-3-pyridyl)purin-6-amine inhibits the reaction [Tetrachlorodibenzodioxin results in increased expression of NANOG mRNA] (PMID 30203000)
- N-(2-(3H-indol-3-yl)ethyl)-9-isopropyl-2-(5-methyl-3-pyridyl)purin-6-amine inhibits the reaction [Tetrachlorodibenzodioxin results in increased expression of SALL4 mRNA] (PMID 30203000)
- N-(2-(3H-indol-3-yl)ethyl)-9-isopropyl-2-(5-methyl-3-pyridyl)purin-6-amine inhibits the reaction [Tetrachlorodibenzodioxin results in increased expression of SOX2 mRNA] (PMID 30203000)
- N-(2-(3H-indol-3-yl)ethyl)-9-isopropyl-2-(5-methyl-3-pyridyl)purin-6-amine inhibits the reaction [Tetrachlorodibenzodioxin results in decreased expression of SPP1 mRNA] (PMID 30203000)

Effects on cell and tissue processes:
- N-(2-(3H-indol-3-yl)ethyl)-9-isopropyl-2-(5-methyl-3-pyridyl)purin-6-amine inhibits the reaction [1-(4-(6-bromobenzo(1,3)dioxol-5-yl)-3a,4,5,9b-tetrahydro-3H-cyclopenta(c)quinolin-8-yl)ethanone results in decreased cell-substrate adhesion], in Breast, Cell Line, Tumor (PMID 32670863)
- N-(2-(3H-indol-3-yl)ethyl)-9-isopropyl-2-(5-methyl-3-pyridyl)purin-6-amine inhibits the reaction [Benzo(a)pyrene promotes the reaction [bisphenol A results in decreased cell-substrate adhesion]], in Breast, Cell Line, Tumor (PMID 32670863)
- N-(2-(3H-indol-3-yl)ethyl)-9-isopropyl-2-(5-methyl-3-pyridyl)purin-6-amine inhibits the reaction [Benzo(a)pyrene results in decreased cell-substrate adhesion], in Breast, Cell Line, Tumor (PMID 32670863)
- N-(2-(3H-indol-3-yl)ethyl)-9-isopropyl-2-(5-methyl-3-pyridyl)purin-6-amine inhibits the reaction [bisphenol A promotes the reaction [Benzo(a)pyrene results in decreased cell-substrate adhesion]], in Breast, Cell Line, Tumor (PMID 32670863)
- N-(2-(3H-indol-3-yl)ethyl)-9-isopropyl-2-(5-methyl-3-pyridyl)purin-6-amine inhibits the reaction [bisphenol A results in decreased cell-substrate adhesion], in Breast, Cell Line, Tumor (PMID 32670863)
- N-(2-(3H-indol-3-yl)ethyl)-9-isopropyl-2-(5-methyl-3-pyridyl)purin-6-amine inhibits the reaction [Tetrachlorodibenzodioxin results in increased negative regulation of alkaline phosphatase activity], in Bone and Bones, Mesenchymal Stem Cells, Cells, Cultured (PMID 30203000)
